Candidate Homo sapiens genes, from OCR of the figure and alias matching: EGFR, IGF1R, KRAS, RAF1, BAD, MCL1, MTOR

Caption: Summary of the survival and growth phenotypes in breast cancer. The survival phenotype is characterized by high HER2, IGF1R, and AKT pathway activation, high expression of pro-apoptotic BIM, low expression of anti-apoptotic MCL-1, and response to HER2, AKT, PI3K, and mTOR inhibitors. The growth phenotype is characterized by high EGFR, KRAS, and RAF1 activation, high expression of MCL-1, low expression of BIM, and response to EGFR/MEK-targeted therapies and chemotherapies
Paper: Activity of distinct growth factor receptor network components in breast tumors uncovers two biologically relevant subtypes. Mumtahena Rahman, et al. Genome Med. 2017;9:40. PMC5406893, Fig. 7
Pathway figure: Summary of the survival and growth phenotypes in breast cancer
